Paper: SIAH and EGFR, Two RAS Pathway Biomarkers, are Highly Prognostic in Locally Advanced and Metastatic Breast Cancer. Lauren L. Siewertsz van Reesema, et al. EBioMedicine. 2016 Sep;11:183-198. PMC5049993, F35
Pathway figure: SIAH and EGFR, Two RAS Pathway Biomarkers, are Highly Prognostic in Locally Advanced and Metastatic Breast Cancer
